epigallocatechin gallate (part 6 of 12)
Homo sapiens, Comparative Toxicogenomics Database, MeSH C045651

- [potassium chromate(VI) co-treated with epigallocatechin gallate] results in decreased expression of LRCH1 mRNA (PMID 22079256)
- [potassium chromate(VI) co-treated with epigallocatechin gallate] results in decreased expression of LRCH3 mRNA (PMID 22079256)
- [potassium chromate(VI) co-treated with epigallocatechin gallate] results in decreased expression of LRP11 mRNA (PMID 22079256)
- [potassium chromate(VI) co-treated with epigallocatechin gallate] results in decreased expression of LRR1 mRNA (PMID 22079256)
- [potassium chromate(VI) co-treated with epigallocatechin gallate] results in decreased expression of LRRC28 mRNA (PMID 22079256)
- [potassium chromate(VI) co-treated with epigallocatechin gallate] results in decreased expression of LRRC40 mRNA (PMID 22079256)
- [potassium chromate(VI) co-treated with epigallocatechin gallate] results in decreased expression of LRRC49 mRNA (PMID 22079256)
- [potassium chromate(VI) co-treated with epigallocatechin gallate] results in decreased expression of LRRC61 mRNA (PMID 22079256)
- [potassium chromate(VI) co-treated with epigallocatechin gallate] results in decreased expression of LRRC7 mRNA (PMID 22079256)
- [potassium chromate(VI) co-treated with epigallocatechin gallate] results in increased expression of LRRC8A mRNA (PMID 22079256)
- [potassium chromate(VI) co-treated with epigallocatechin gallate] results in decreased expression of LRRC8D mRNA (PMID 22079256)
- [potassium chromate(VI) co-treated with epigallocatechin gallate] results in decreased expression of LRRCC1 mRNA (PMID 22079256)
- [potassium chromate(VI) co-treated with epigallocatechin gallate] results in increased expression of LRRFIP1 mRNA (PMID 22079256)
- [potassium chromate(VI) co-treated with epigallocatechin gallate] results in decreased expression of LRSAM1 mRNA (PMID 22079256)
- [potassium chromate(VI) co-treated with epigallocatechin gallate] results in decreased expression of LSM10 mRNA (PMID 22079256)
- [potassium chromate(VI) co-treated with epigallocatechin gallate] results in decreased expression of LSM6 mRNA (PMID 22079256)
- [potassium chromate(VI) co-treated with epigallocatechin gallate] results in increased expression of LSMEM1 mRNA (PMID 22079256)
- [potassium chromate(VI) co-treated with epigallocatechin gallate] results in increased expression of LSR mRNA (PMID 22079256)
- [potassium chromate(VI) co-treated with epigallocatechin gallate] results in decreased expression of LXN mRNA (PMID 22079256)
- [potassium chromate(VI) co-treated with epigallocatechin gallate] results in decreased expression of LYPD6 mRNA (PMID 22079256)
- [potassium chromate(VI) co-treated with epigallocatechin gallate] results in decreased expression of LYST mRNA (PMID 22079256)
- [potassium chromate(VI) co-treated with epigallocatechin gallate] results in decreased expression of LZTR1 mRNA (PMID 22079256)
- [potassium chromate(VI) co-treated with epigallocatechin gallate] results in decreased expression of M1AP mRNA (PMID 22079256)
- [potassium chromate(VI) co-treated with epigallocatechin gallate] results in decreased expression of MACF1 mRNA (PMID 22079256)
- [potassium chromate(VI) co-treated with epigallocatechin gallate] results in decreased expression of MACROH2A2 mRNA (PMID 22079256)
- [potassium chromate(VI) co-treated with epigallocatechin gallate] results in increased expression of MAFF mRNA (PMID 22079256)
- [potassium chromate(VI) co-treated with epigallocatechin gallate] results in increased expression of MAFG mRNA (PMID 22079256)
- [potassium chromate(VI) co-treated with epigallocatechin gallate] results in decreased expression of MAGI1 mRNA (PMID 22079256)
- [potassium chromate(VI) co-treated with epigallocatechin gallate] results in decreased expression of MAL2 mRNA (PMID 22079256)
- [potassium chromate(VI) co-treated with epigallocatechin gallate] results in decreased expression of MALT1 mRNA (PMID 22079256)
- [potassium chromate(VI) co-treated with epigallocatechin gallate] results in decreased expression of MAML2 mRNA (PMID 22079256)
- [potassium chromate(VI) co-treated with epigallocatechin gallate] results in increased expression of MAN2A2 mRNA (PMID 22079256)
- [potassium chromate(VI) co-treated with epigallocatechin gallate] results in decreased expression of MANEA mRNA (PMID 22079256)
- [potassium chromate(VI) co-treated with epigallocatechin gallate] results in increased expression of MAP1LC3B mRNA (PMID 22079256)
- [potassium chromate(VI) co-treated with epigallocatechin gallate] results in decreased expression of MAP2K6 mRNA (PMID 22079256)
- [potassium chromate(VI) co-treated with epigallocatechin gallate] results in decreased expression of MAP3K1 mRNA (PMID 22079256)
- [potassium chromate(VI) co-treated with epigallocatechin gallate] results in decreased expression of MAP3K8 mRNA (PMID 22079256)
- [potassium chromate(VI) co-treated with epigallocatechin gallate] results in decreased expression of MAP4K3 mRNA (PMID 22079256)
- 2-(4-morpholinyl)-8-phenyl-4H-1-benzopyran-4-one inhibits the reaction [epigallocatechin gallate results in increased activity of MAPK1 protein] (PMID 17931610)
- epigallocatechin gallate affects the reaction [Doxorubicin affects the expression of MAPK1 protein] (PMID 35218280)
- [epigallocatechin gallate co-treated with Celecoxib] results in increased activity of MAPK1 protein (PMID 16463383)
- epigallocatechin gallate inhibits the reaction [Glucose results in increased phosphorylation of MAPK1 protein] (PMID 19557821)
- epigallocatechin gallate inhibits the reaction [Particulate Matter results in increased phosphorylation of MAPK1 protein] (PMID 31252129)
- epigallocatechin gallate promotes the reaction [Warfarin inhibits the reaction [Hydrogen Peroxide results in increased phosphorylation of MAPK1 protein]] (PMID 36162953)
- epigallocatechin gallate results in increased expression of and results in increased phosphorylation of MAPK1 protein (PMID 23954321)
- [epigallocatechin gallate co-treated with Celecoxib] results in increased activity of MAPK14 protein (PMID 16463383)
- [potassium chromate(VI) co-treated with epigallocatechin gallate] results in decreased expression of MAPK14 mRNA (PMID 22079256)
- 2-(4-morpholinyl)-8-phenyl-4H-1-benzopyran-4-one inhibits the reaction [epigallocatechin gallate results in increased activity of MAPK3 protein] (PMID 17931610)
- epigallocatechin gallate affects the reaction [Doxorubicin affects the expression of MAPK3 protein] (PMID 35218280)
- [epigallocatechin gallate co-treated with Celecoxib] results in increased activity of MAPK3 protein (PMID 16463383)
- epigallocatechin gallate inhibits the reaction [Glucose results in increased phosphorylation of MAPK3 protein] (PMID 19557821)
- epigallocatechin gallate inhibits the reaction [Particulate Matter results in increased phosphorylation of MAPK3 protein] (PMID 31252129)
- epigallocatechin gallate promotes the reaction [Warfarin inhibits the reaction [Hydrogen Peroxide results in increased phosphorylation of MAPK3 protein]] (PMID 36162953)
- epigallocatechin gallate results in increased expression of and results in increased phosphorylation of MAPK3 protein (PMID 23954321)
- epigallocatechin gallate inhibits the reaction [Particulate Matter results in increased phosphorylation of MAPK8 protein] (PMID 31252129)
- [potassium chromate(VI) co-treated with epigallocatechin gallate] results in increased expression of MAPRE3 mRNA (PMID 22079256)
- [potassium chromate(VI) co-treated with epigallocatechin gallate] results in decreased expression of MARCHF3 mRNA (PMID 22079256)
- [potassium chromate(VI) co-treated with epigallocatechin gallate] results in decreased expression of MAT2A mRNA (PMID 22079256)
- [potassium chromate(VI) co-treated with epigallocatechin gallate] results in decreased expression of MBD5 mRNA (PMID 22079256)
- [potassium chromate(VI) co-treated with epigallocatechin gallate] results in decreased expression of MBNL2 mRNA (PMID 22079256)
- [potassium chromate(VI) co-treated with epigallocatechin gallate] results in decreased expression of MBOAT1 mRNA (PMID 22079256)
- calyculin A inhibits the reaction [[Ibuprofen co-treated with epigallocatechin gallate] results in decreased expression of MCL1 mRNA alternative form] (PMID 18348186)
- calyculin A inhibits the reaction [[Ibuprofen co-treated with epigallocatechin gallate] results in increased expression of MCL1 mRNA alternative form] (PMID 18348186)
- [Ibuprofen co-treated with epigallocatechin gallate] results in decreased expression of MCL1 mRNA alternative form (PMID 18348186)
- [Ibuprofen co-treated with epigallocatechin gallate] results in increased expression of MCL1 mRNA alternative form (PMID 18348186)
- tautomycin inhibits the reaction [[Ibuprofen co-treated with epigallocatechin gallate] results in decreased expression of MCL1 mRNA alternative form] (PMID 18348186)
- tautomycin inhibits the reaction [[Ibuprofen co-treated with epigallocatechin gallate] results in increased expression of MCL1 mRNA alternative form] (PMID 18348186)
- [potassium chromate(VI) co-treated with epigallocatechin gallate] results in decreased expression of MCOLN2 mRNA (PMID 22079256)
- [potassium chromate(VI) co-treated with epigallocatechin gallate] results in decreased expression of MCTS1 mRNA (PMID 22079256)
- [potassium chromate(VI) co-treated with epigallocatechin gallate] results in decreased expression of MCU mRNA (PMID 22079256)
- [potassium chromate(VI) co-treated with epigallocatechin gallate] results in decreased expression of MED11 mRNA (PMID 22079256)
- [potassium chromate(VI) co-treated with epigallocatechin gallate] results in decreased expression of MED12L mRNA (PMID 22079256)
- [potassium chromate(VI) co-treated with epigallocatechin gallate] results in decreased expression of MED13L mRNA (PMID 22079256)
- [potassium chromate(VI) co-treated with epigallocatechin gallate] results in increased expression of MED26 mRNA (PMID 22079256)
- [potassium chromate(VI) co-treated with epigallocatechin gallate] results in decreased expression of MED7 mRNA (PMID 22079256)
- [potassium chromate(VI) co-treated with epigallocatechin gallate] results in increased expression of MED9 mRNA (PMID 22079256)
- [potassium chromate(VI) co-treated with epigallocatechin gallate] results in decreased expression of MEDAG mRNA (PMID 22079256)
- [potassium chromate(VI) co-treated with epigallocatechin gallate] results in decreased expression of MEIS2 mRNA (PMID 22079256)
- [potassium chromate(VI) co-treated with epigallocatechin gallate] results in decreased expression of MELK mRNA (PMID 22079256)
- [potassium chromate(VI) co-treated with epigallocatechin gallate] results in decreased expression of METTL15 mRNA (PMID 22079256)
- [potassium chromate(VI) co-treated with epigallocatechin gallate] results in decreased expression of METTL18 mRNA (PMID 22079256)
- [potassium chromate(VI) co-treated with epigallocatechin gallate] results in decreased expression of METTL4 mRNA (PMID 22079256)
- [potassium chromate(VI) co-treated with epigallocatechin gallate] results in decreased expression of METTL8 mRNA (PMID 22079256)
- [potassium chromate(VI) co-treated with epigallocatechin gallate] results in increased expression of MEX3C mRNA (PMID 22079256)
- [potassium chromate(VI) co-treated with epigallocatechin gallate] results in increased expression of MFGE8 mRNA (PMID 22079256)
- [Gallic Acid co-treated with gallocatechol co-treated with epigallocatechin gallate co-treated with epicatechin gallate] inhibits the reaction [Hydrogen Peroxide results in decreased expression of MFN1 protein] (PMID 29061316)
- [potassium chromate(VI) co-treated with epigallocatechin gallate] results in decreased expression of MFN1 mRNA (PMID 22079256)
- [potassium chromate(VI) co-treated with epigallocatechin gallate] results in decreased expression of MGARP mRNA (PMID 22079256)
- [potassium chromate(VI) co-treated with epigallocatechin gallate] results in decreased expression of MGAT5 mRNA (PMID 22079256)
- [potassium chromate(VI) co-treated with epigallocatechin gallate] results in decreased expression of MICU3 mRNA (PMID 22079256)
- [potassium chromate(VI) co-treated with epigallocatechin gallate] results in decreased expression of MID1 mRNA (PMID 22079256)
- [potassium chromate(VI) co-treated with epigallocatechin gallate] results in increased expression of MIEF1 mRNA (PMID 22079256)
- [potassium chromate(VI) co-treated with epigallocatechin gallate] results in decreased expression of MIER1 mRNA (PMID 22079256)
- [potassium chromate(VI) co-treated with epigallocatechin gallate] results in decreased expression of MIPOL1 mRNA (PMID 22079256)
- [potassium chromate(VI) co-treated with epigallocatechin gallate] results in decreased expression of MIS18A mRNA (PMID 22079256)
- [potassium chromate(VI) co-treated with epigallocatechin gallate] results in decreased expression of MITF mRNA (PMID 22079256)
- [potassium chromate(VI) co-treated with epigallocatechin gallate] results in decreased expression of MKLN1 mRNA (PMID 22079256)
- [potassium chromate(VI) co-treated with epigallocatechin gallate] results in increased expression of MKRN1 mRNA (PMID 22079256)
- [potassium chromate(VI) co-treated with epigallocatechin gallate] results in decreased expression of MKX mRNA (PMID 22079256)
- [potassium chromate(VI) co-treated with epigallocatechin gallate] results in decreased expression of MLH1 mRNA (PMID 22079256)
- [potassium chromate(VI) co-treated with epigallocatechin gallate] results in decreased expression of MLLT10 mRNA (PMID 22079256)
- [potassium chromate(VI) co-treated with epigallocatechin gallate] results in decreased expression of MMACHC mRNA (PMID 22079256)
- epigallocatechin gallate inhibits the reaction [Particulate Matter results in increased expression of MMP1 protein] (PMID 31252129)
- [potassium chromate(VI) co-treated with epigallocatechin gallate] results in increased expression of MMP1 mRNA (PMID 22079256)
- epigallocatechin gallate inhibits the reaction [Particulate Matter results in increased expression of MMP13 protein] (PMID 31252129)
- epigallocatechin gallate inhibits the reaction [Particulate Matter results in increased expression of MMP2 protein] (PMID 31252129)
- epigallocatechin gallate inhibits the reaction [sodium arsenite results in increased expression of MMP3 protein] (PMID 38146662)
- Acetylcysteine inhibits the reaction [epigallocatechin gallate results in increased expression of MMP7 protein] (PMID 17928719)
- benzyl isothiocyanate inhibits the reaction [epigallocatechin gallate results in increased expression of MMP7 protein] (PMID 17928719)
- Curcumin inhibits the reaction [epigallocatechin gallate results in increased expression of MMP7 protein] (PMID 17928719)
- Gallic Acid inhibits the reaction [epigallocatechin gallate results in increased expression of MMP7 protein] (PMID 17928719)
- epigallocatechin gallate inhibits the reaction [Particulate Matter results in increased expression of MMP8 protein] (PMID 31252129)
- epigallocatechin gallate affects the reaction [Doxorubicin affects the activity of MMP9 protein] (PMID 35218280)
- epigallocatechin gallate inhibits the reaction [Particulate Matter results in increased expression of MMP9 protein] (PMID 31252129)
- [potassium chromate(VI) co-treated with epigallocatechin gallate] results in decreased expression of MNS1 mRNA (PMID 22079256)
- [potassium chromate(VI) co-treated with epigallocatechin gallate] results in increased expression of MOAP1 mRNA (PMID 22079256)
- [potassium chromate(VI) co-treated with epigallocatechin gallate] results in decreased expression of MOCOS mRNA (PMID 22079256)
- [potassium chromate(VI) co-treated with epigallocatechin gallate] results in decreased expression of MON2 mRNA (PMID 22079256)
- [potassium chromate(VI) co-treated with epigallocatechin gallate] results in decreased expression of MOSPD2 mRNA (PMID 22079256)
- [potassium chromate(VI) co-treated with epigallocatechin gallate] results in decreased expression of MOV10 mRNA (PMID 22079256)
- [potassium chromate(VI) co-treated with epigallocatechin gallate] results in decreased expression of MPHOSPH6 mRNA (PMID 22079256)
- [potassium chromate(VI) co-treated with epigallocatechin gallate] results in decreased expression of MPHOSPH9 mRNA (PMID 22079256)
- [potassium chromate(VI) co-treated with epigallocatechin gallate] results in decreased expression of MPI mRNA (PMID 22079256)
- [epigallocatechin gallate co-treated with gallocatechol co-treated with epicatechin gallate co-treated with Catechin analog] inhibits the reaction [Tetradecanoylphorbol Acetate results in increased expression of MPO protein] (PMID 26187476)
- epigallocatechin gallate inhibits the reaction [Tetradecanoylphorbol Acetate results in increased expression of MPO protein] (PMID 26187476)
- [potassium chromate(VI) co-treated with epigallocatechin gallate] results in decreased expression of MRE11 mRNA (PMID 22079256)
- [potassium chromate(VI) co-treated with epigallocatechin gallate] results in decreased expression of MRPL16 mRNA (PMID 22079256)
- [potassium chromate(VI) co-treated with epigallocatechin gallate] results in decreased expression of MRPL33 mRNA (PMID 22079256)
- [potassium chromate(VI) co-treated with epigallocatechin gallate] results in decreased expression of MRPL46 mRNA (PMID 22079256)
- [potassium chromate(VI) co-treated with epigallocatechin gallate] results in decreased expression of MRPS11 mRNA (PMID 22079256)
- [potassium chromate(VI) co-treated with epigallocatechin gallate] results in decreased expression of MRPS18A mRNA (PMID 22079256)
- [potassium chromate(VI) co-treated with epigallocatechin gallate] results in increased expression of MRPS2 mRNA (PMID 22079256)
- [potassium chromate(VI) co-treated with epigallocatechin gallate] results in decreased expression of MRTFB mRNA (PMID 22079256)
- [potassium chromate(VI) co-treated with epigallocatechin gallate] results in decreased expression of MSH2 mRNA (PMID 22079256)
- [potassium chromate(VI) co-treated with epigallocatechin gallate] results in decreased expression of MSL3L2 mRNA (PMID 22079256)
- [potassium chromate(VI) co-treated with epigallocatechin gallate] results in decreased expression of MSMO1 mRNA (PMID 22079256)
- epigallocatechin gallate inhibits the reaction [zinc chloride results in increased expression of MT1X mRNA] (PMID 20471814)
- epigallocatechin gallate inhibits the reaction [zinc chloride results in increased expression of MT2A mRNA] (PMID 20471814)
- [potassium chromate(VI) co-treated with epigallocatechin gallate] results in decreased expression of MTERF3 mRNA (PMID 22079256)
- [potassium chromate(VI) co-treated with epigallocatechin gallate] results in decreased expression of MTFMT mRNA (PMID 22079256)
- [potassium chromate(VI) co-treated with epigallocatechin gallate] results in decreased expression of MTFP1 mRNA (PMID 22079256)
- [potassium chromate(VI) co-treated with epigallocatechin gallate] results in decreased expression of MTM1 mRNA (PMID 22079256)
- [potassium chromate(VI) co-treated with epigallocatechin gallate] results in decreased expression of MTRES1 mRNA (PMID 22079256)
- [potassium chromate(VI) co-treated with epigallocatechin gallate] results in increased expression of MTRF1L mRNA (PMID 22079256)
- [potassium chromate(VI) co-treated with epigallocatechin gallate] results in decreased expression of MTX2 mRNA (PMID 22079256)
- [potassium chromate(VI) co-treated with epigallocatechin gallate] results in decreased expression of MX1 mRNA (PMID 22079256)
- [potassium chromate(VI) co-treated with epigallocatechin gallate] results in decreased expression of MX2 mRNA (PMID 22079256)
- [potassium chromate(VI) co-treated with epigallocatechin gallate] results in decreased expression of MYBL1 mRNA (PMID 22079256)
- [potassium chromate(VI) co-treated with epigallocatechin gallate] results in decreased expression of MYCBP2 mRNA (PMID 22079256)
- epigallocatechin gallate inhibits the reaction [Paraquat results in increased expression of MYD88 protein] (PMID 27890776)
- [potassium chromate(VI) co-treated with epigallocatechin gallate] results in decreased expression of MYEF2 mRNA (PMID 22079256)
- [potassium chromate(VI) co-treated with epigallocatechin gallate] results in decreased expression of MYH10 mRNA (PMID 22079256)
- [potassium chromate(VI) co-treated with epigallocatechin gallate] results in increased expression of MYLIP mRNA (PMID 22079256)
- [potassium chromate(VI) co-treated with epigallocatechin gallate] results in decreased expression of MYO10 mRNA (PMID 22079256)
- [potassium chromate(VI) co-treated with epigallocatechin gallate] results in decreased expression of MYO1B mRNA (PMID 22079256)
- [potassium chromate(VI) co-treated with epigallocatechin gallate] results in decreased expression of MYO1E mRNA (PMID 22079256)
- [potassium chromate(VI) co-treated with epigallocatechin gallate] results in decreased expression of MYO6 mRNA (PMID 22079256)
- [potassium chromate(VI) co-treated with epigallocatechin gallate] results in decreased expression of MYO9A mRNA (PMID 22079256)
- [potassium chromate(VI) co-treated with epigallocatechin gallate] results in decreased expression of MYPN mRNA (PMID 22079256)
- [potassium chromate(VI) co-treated with epigallocatechin gallate] results in increased expression of MYSM1 mRNA (PMID 22079256)
- [potassium chromate(VI) co-treated with epigallocatechin gallate] results in decreased expression of NAA15 mRNA (PMID 22079256)
- [potassium chromate(VI) co-treated with epigallocatechin gallate] results in decreased expression of NADK2 mRNA (PMID 22079256)
- [potassium chromate(VI) co-treated with epigallocatechin gallate] results in decreased expression of NAE1 mRNA (PMID 22079256)
- [potassium chromate(VI) co-treated with epigallocatechin gallate] results in decreased expression of NAGK mRNA (PMID 22079256)
- [potassium chromate(VI) co-treated with epigallocatechin gallate] results in decreased expression of NAPEPLD mRNA (PMID 22079256)
- [potassium chromate(VI) co-treated with epigallocatechin gallate] results in decreased expression of NAPG mRNA (PMID 22079256)
- [potassium chromate(VI) co-treated with epigallocatechin gallate] results in decreased expression of NARS2 mRNA (PMID 22079256)
- [potassium chromate(VI) co-treated with epigallocatechin gallate] results in decreased expression of NAT1 mRNA (PMID 22079256)
- [potassium chromate(VI) co-treated with epigallocatechin gallate] results in decreased expression of NAT10 mRNA (PMID 22079256)
- [potassium chromate(VI) co-treated with epigallocatechin gallate] results in decreased expression of NBAS mRNA (PMID 22079256)
- [potassium chromate(VI) co-treated with epigallocatechin gallate] results in decreased expression of NBEAL1 mRNA (PMID 22079256)
- [potassium chromate(VI) co-treated with epigallocatechin gallate] results in decreased expression of NBN mRNA (PMID 22079256)
- [potassium chromate(VI) co-treated with epigallocatechin gallate] results in decreased expression of NCAPD3 mRNA (PMID 22079256)
- [potassium chromate(VI) co-treated with epigallocatechin gallate] results in decreased expression of NCAPH mRNA (PMID 22079256)
- [potassium chromate(VI) co-treated with epigallocatechin gallate] results in decreased expression of NCK1 mRNA (PMID 22079256)
- [potassium chromate(VI) co-treated with epigallocatechin gallate] results in decreased expression of NCOA1 mRNA (PMID 22079256)
- [potassium chromate(VI) co-treated with epigallocatechin gallate] results in decreased expression of NCOA2 mRNA (PMID 22079256)
- [potassium chromate(VI) co-treated with epigallocatechin gallate] results in decreased expression of NCOA7 mRNA (PMID 22079256)
- [Gallic Acid co-treated with gallocatechol co-treated with epigallocatechin gallate co-treated with epicatechin gallate] inhibits the reaction [Hydrogen Peroxide results in decreased expression of ND1 protein] (PMID 29061316)
- [potassium chromate(VI) co-treated with epigallocatechin gallate] results in increased expression of ND6 mRNA (PMID 22079256)
- [potassium chromate(VI) co-treated with epigallocatechin gallate] results in decreased expression of NDC80 mRNA (PMID 22079256)
- [potassium chromate(VI) co-treated with epigallocatechin gallate] results in increased expression of NDRG1 mRNA (PMID 22079256)
- [potassium chromate(VI) co-treated with epigallocatechin gallate] results in decreased expression of NDST2 mRNA (PMID 22079256)
- [potassium chromate(VI) co-treated with epigallocatechin gallate] results in decreased expression of NDUFAF1 mRNA (PMID 22079256)
- [Gallic Acid co-treated with gallocatechol co-treated with epigallocatechin gallate co-treated with epicatechin gallate] inhibits the reaction [Hydrogen Peroxide results in decreased expression of NDUFS1 mRNA] (PMID 29061316)
- [potassium chromate(VI) co-treated with epigallocatechin gallate] results in decreased expression of NDUFV2 mRNA (PMID 22079256)
- [potassium chromate(VI) co-treated with epigallocatechin gallate] results in decreased expression of NEDD1 mRNA (PMID 22079256)
- [potassium chromate(VI) co-treated with epigallocatechin gallate] results in decreased expression of NEDD4 mRNA (PMID 22079256)
- [potassium chromate(VI) co-treated with epigallocatechin gallate] results in decreased expression of NEDD4L mRNA (PMID 22079256)
- [potassium chromate(VI) co-treated with epigallocatechin gallate] results in decreased expression of NEIL3 mRNA (PMID 22079256)
- [potassium chromate(VI) co-treated with epigallocatechin gallate] results in decreased expression of NEK1 mRNA (PMID 22079256)
- [potassium chromate(VI) co-treated with epigallocatechin gallate] results in decreased expression of NEK3 mRNA (PMID 22079256)
- [potassium chromate(VI) co-treated with epigallocatechin gallate] results in decreased expression of NEK6 mRNA (PMID 22079256)
- [potassium chromate(VI) co-treated with epigallocatechin gallate] results in increased expression of NEXN-AS1 mRNA (PMID 22079256)
- [potassium chromate(VI) co-treated with epigallocatechin gallate] results in decreased expression of NF1 mRNA (PMID 22079256)
- arsenite inhibits the reaction [epigallocatechin gallate results in increased expression of NFE2L2 mRNA] (PMID 29572906)
- epigallocatechin gallate inhibits the reaction [arsenite results in increased expression of NFE2L2 mRNA] (PMID 29572906)
- epigallocatechin gallate inhibits the reaction [sodium arsenite results in increased expression of NFE2L2 protein] (PMID 38146662)
- [Gallic Acid co-treated with gallocatechol co-treated with epigallocatechin gallate co-treated with epicatechin gallate] affects the localization of NFE2L2 protein (PMID 29061316)
- [potassium chromate(VI) co-treated with epigallocatechin gallate] results in decreased expression of NFIA mRNA (PMID 22079256)
- [potassium chromate(VI) co-treated with epigallocatechin gallate] results in increased expression of NFIL3 mRNA (PMID 22079256)
- epigallocatechin gallate inhibits the reaction [Particulate Matter results in increased expression of NFKB1 protein] (PMID 31252129)
- [potassium chromate(VI) co-treated with epigallocatechin gallate] results in decreased expression of NFKB1 mRNA (PMID 22079256)
- epigallocatechin gallate inhibits the reaction [Glucose results in increased degradation of and results in decreased expression of NFKBIA protein] (PMID 19557821)
- [potassium chromate(VI) co-treated with epigallocatechin gallate] results in increased expression of NFKBIB mRNA (PMID 22079256)
- [potassium chromate(VI) co-treated with epigallocatechin gallate] results in decreased expression of NFS1 mRNA (PMID 22079256)
- [potassium chromate(VI) co-treated with epigallocatechin gallate] results in decreased expression of NFX1 mRNA (PMID 22079256)
- [potassium chromate(VI) co-treated with epigallocatechin gallate] results in increased expression of NFYA mRNA (PMID 22079256)
- [potassium chromate(VI) co-treated with epigallocatechin gallate] results in decreased expression of NFYB mRNA (PMID 22079256)
- [potassium chromate(VI) co-treated with epigallocatechin gallate] results in decreased expression of NGLY1 mRNA (PMID 22079256)
- [potassium chromate(VI) co-treated with epigallocatechin gallate] results in increased expression of NGRN mRNA (PMID 22079256)
- [potassium chromate(VI) co-treated with epigallocatechin gallate] results in decreased expression of NIF3L1 mRNA (PMID 22079256)
- [potassium chromate(VI) co-treated with epigallocatechin gallate] results in decreased expression of NIT1 mRNA (PMID 22079256)
- [potassium chromate(VI) co-treated with epigallocatechin gallate] results in decreased expression of NLK mRNA (PMID 22079256)
- epigallocatechin gallate inhibits the reaction [bisphenol A results in increased expression of NLRP3 mRNA] (PMID 35439536)
- epigallocatechin gallate inhibits the reaction [bisphenol A results in increased expression of NLRP3 protein] (PMID 35439536)
